# YtrA regulon

Organism: Bacillus pumilus SAFR-032
Source: RegPrecise 3
Regulator type: Transcription factor
Regulation mode: repressor
Size: 5 genes in 1 operons
Method: comparative genomics reconstruction; positions are relative to the first gene's start codon

Regulated operons:
- ytrA-ytrB-ytrC-ytrE-ytrF. Site: TGTACTACATCAACTAATACA at -234 (score 6.4). Genes: ytrA (BPUM_2677): Transcriptional regulator, GntR family; ytrB (BPUM_2676): ABC-type multidrug transport system, ATPase component; ytrC (BPUM_2675): ABC-type multidrug transport system, permease component; ytrE (BPUM_2674): ABC transporter, ATP-binding protein; ytrF (BPUM_2673): ABC transporter, permease protein.

Biological process: Ramoplanin resistance
Effector: Ramoplanin
Regulator family: GntR/Others
Regulator locus tag: BPUM_2677
Regulog: YtrA - Bacillales
